Pentose phosphate pathway in Streptococcus pyogenes serotype M6 (strain ATCC BAA-946 / MGAS10394)

Class: Carbohydrate degradation

Member: Transketolase, gene tkt (M6_Spy1423), UniProt Q5XAK5, EC 2.2.1.1
  D-sedoheptulose 7-phosphate + D-glyceraldehyde 3-phosphate = aldehydo-D-ribose 5-phosphate + D-xylulose 5-phosphate [RHEA:10508]
  Cofactors: Mg(2+), Ca(2+), Mn(2+), Co(2+), thiamine diphosphate
  Evidence for the pathway: curator inference

Sub-pathway: D-ribose 5-phosphate from D-ribulose 5-phosphate (non-oxidative stage)
Step 1 of 1: Ribose-5-phosphate isomerase A, gene rpiA (M6_Spy0712), UniProt Q5XCL6, EC 5.3.1.6
  aldehydo-D-ribose 5-phosphate = D-ribulose 5-phosphate [RHEA:14657]
  Function: Catalyzes the reversible conversion of ribose-5-phosphate to ribulose 5-phosphate.
  Evidence for the pathway: by sequence model

Sub-pathway: D-glyceraldehyde 3-phosphate and beta-D-fructose 6-phosphate from D-ribose 5-phosphate and D-xylulose 5-phosphate (non-oxidative stage)
Step 2 of 3: Transaldolase, gene tal (M6_Spy1424), UniProt Q5XAK4, EC 2.2.1.2
  D-sedoheptulose 7-phosphate + D-glyceraldehyde 3-phosphate = D-erythrose 4-phosphate + beta-D-fructose 6-phosphate [RHEA:17053]
  Location: Cytoplasm
  Evidence for the pathway: by sequence model
